L-threonine biosynthesis in Paramagnetospirillum magneticum (strain ATCC 700264 / AMB-1) (Magnetospirillum magneticum)

Class: Amino-acid biosynthesis

Sub-pathway: L-threonine from L-aspartate
Step 4 of 5: Homoserine kinase, gene thrB (amb0763), UniProt Q2W9A8, EC 2.7.1.39
  L-homoserine + ATP = O-phospho-L-homoserine + ADP + H(+) [RHEA:13985]
  Evidence for the pathway: by sequence model
